MNXR148606: PSase

Reaction: diphosphate (MNXM11) + 15-cis-phytoene (MNXM1370262) = prephytoene diphosphate (MNXM731557)
Mass and charge balanced.
EC numbers: 2.5.1.32 (15-cis-phytoene synthase)

The same reaction in each source database:
- MetaCyc RXNARA-8002 (PSase; geranylgeranyl-diphosphate geranylgeranyltransferase; geranylgeranyl-diphosphate:geranylgeranyl-diphosphate geranylgeranyltransferase; prephytoene-diphosphate synthase): prephytoene diphosphate => 15-cis-phytoene + diphosphate
- ModelSEED rxn02945 (prephytoene diphosphate:geranylgeranyl-diphosphate geranylgeranyltransferase; PSase; R04218; geranylgeranyl-diphosphate geranylgeranyltransferase; geranylgeranyl-diphosphate:geranylgeranyl-diphosphate geranylgeranyltransferase; phytoene synthase; phytoene synthetase; prephytoene diphosphate:geranylgeranyl-diphosphate; prephytoene-diphosphate synthase): Prephytoene diphosphate = PPi + H+ + 15-cis-Phytoene
- ModelSEED rxn28890 (prephytoene-diphosphate synthase; PSase; RXNARA-8002.d; geranylgeranyl-diphosphate geranylgeranyltransferase; geranylgeranyl-diphosphate:geranylgeranyl-diphosphate geranylgeranyltransferase; phytoene synthase; phytoene synthetase; prephytoene diphosphate:geranylgeranyl-diphosphate; prephytoene diphosphate:geranylgeranyl-diphosphate geranylgeranyltransferase): Prephytoene diphosphate = PPi + H+ + 15-cis-Phytoene
